Reaction: diphosphate (MNXM11) + roseoflavin adenine dinucleotide (MNXM1372345) = roseoflavin 5'-phosphate (MNXM1372343) + H(+) (MNXM1) + ATP (MNXM3)
Mass and charge balanced.

The same reaction in each source database:
- MetaCyc: roseoflavin 5'-phosphate + ATP + H+ => roseoflavin adenine dinucleotide + diphosphate

Names: FAD synthase
EC numbers: 2.7.7.2 (FAD synthase)
Source identifiers: MetaCyc RXN-18511
MetaNetX MNXR198421
